Caption: Proposed galantamine biosynthetic pathway in Lycoris radiata. Enzymes involved in each conversion reaction are indicated in pink. Asterisks indicate the genes used in expression analysis. Galantamine content measured using high-performance liquid chromatography is indicated in red. PAL, phenylalanine ammonia-lyase; C4H, trans-cinnamate 4-monooxygenase; C3H, p-coumarate 3-hydroxylase; TYDC, tyrosine decarboxylase; NNR, noroxomaritidine/norcraugsodine reductase; N4OMT, norbelladine 4′-O-methyltransferase, CYP96T1, noroxomaritidin synthase 1.
Paper: Metabolic Profiling of Primary Metabolites and Galantamine Biosynthesis in Wounded Lycoris radiata Callus. Chang Ha Park, et al. Plants (Basel). 2020 Nov;9(11):1616. PMC7699913, F1
Pathway figure: Proposed galantamine biosynthetic pathway in Lycoris radiata
